A logical model


Species
- apoptosis: levels 0-1. Kracikova M, Akiri G, George A, Sachidanandam R, Aaronson SA: A threshold mechanism mediates p53 cell fate decision between growth arrest and apoptosis. Cell Death Differ. 2013, 20:576–588. doi: 10.1038/cdd.2012
- cycle_arrest: levels 0-1. MOLECULAR MECHANISMS OF MAMMALIAN DNA REPAIR AND THE DNA DAMAGE CHECKPOINTS. Aziz Sancar, Laura A. Lindsey-Boltz, Keziban Unsal-Kaçmaz, and Stuart Linn, Annu. Rev. Biochem. 2004. 73:39–85 doi:10.1146/annurev.biochem.73.011303.073723
- senescence: levels 0-1. Kuilman T, Michaloglou C, Mooi WJ, Peeper DS: The essence of senescence. Genes Dev. 2010, 24:2463–2479. doi:10.1101/gad.1971610 Campisi J: Aging, cellular senescence, and cancer. Annu. Rev. Physiol. 2013, 75:685–705. doi:10.1146/annurev-physiol-030212-183653 Lanigan F, Geraghty JG, Bracken AP: Transcriptional regulation of cellular senescence. Oncogene 2011, 30:2901–2911. doi:10.1038/onc.2011.34
- proliferation: levels 0-1. MOLECULAR MECHANISMS OF MAMMALIAN DNA REPAIR AND THE DNA DAMAGE CHECKPOINTS. Aziz Sancar, Laura A. Lindsey-Boltz, Keziban Unsal-Kaçmaz, and Stuart Linn, Annu. Rev. Biochem. 2004. 73:39–85 doi:10.1146/annurev.biochem.73.011303.073723
- CHEK1: levels 0-1. Checkpoint kinase 1
- CHEK2: levels 0-1. checkpoint kinase 2
- Mdm2: levels 0-1. E3 ubiquitin protein ligase homolog
- p14ARF: levels 0-1. Alternate reading frame (Transcrip variant of CDKN2A locus)
- p53: levels 0-2. Tumor supressor protein p53
- p21: levels 0-1. cyclin-dependent kinase inhibitor 1A
- RB1: levels 0-1. retinoblastoma 1
- p16INK4a: levels 0-2. Cyclin-dependent kinase inhibitor 2A (Transcript variant of CDKN2A locus)
- p38MAPK: levels 0-3. Mitogen activated protein kinase 14
- CDK46CycD: levels 0-1. protein complex: cyclin-dependent kinase 4, 6 and Cyclin D
- Cdc25A: levels 0-2. cell division cycle 25A
- CDK2CycE: levels 0-1. protein complex: cyclin-dependent kinase 2 and Cyclin E
- E2F: levels 0-1. E2F transcription factor 1
- ATM: levels 0-2. ATM ataxia telangiectasia mutated
- ATR: levels 0-2. Ataxia telangiectasia and Rad3 related
- DSB: levels 0-2; fixed. DNA double-strand break. States: 0: no DSB 1: repairable DSB 2: irrepairable DSB MOLECULAR MECHANISMS OF MAMMALIAN DNA REPAIR AND THE DNA DAMAGE CHECKPOINTS. Aziz Sancar, Laura A. Lindsey-Boltz, Keziban Unsal-Kaçmaz, and Stuart Linn, Annu. Rev. Biochem. 2004. 73:39–85 doi:10.1146/annurev.biochem.73.011303.073723
- SSB: levels 0-2; fixed. DNA single-strand break. States: 0: no SSB 1: repairable SSB 2: irrepairable SSB MOLECULAR MECHANISMS OF MAMMALIAN DNA REPAIR AND THE DNA DAMAGE CHECKPOINTS. Aziz Sancar, Laura A. Lindsey-Boltz, Keziban Unsal-Kaçmaz, and Stuart Linn, Annu. Rev. Biochem. 2004. 73:39–85 doi:10.1146/annurev.biochem.73.011303.073723

Logical rules
- apoptosis: level 1 if p53 = 2; otherwise 0
   inputs: p53 (activates)
- cycle_arrest: level 1 if CDK2CycE = 0; otherwise 0
   inputs: CDK2CycE (inhibits)
- senescence: level 1 if p53 <= 1 and p21 = 1 and p16INK4a = 1 and Cdc25A = 0 or p53 <= 1 and p21 = 1 and p16INK4a = 2 and Cdc25A <= 1; otherwise 0
   inputs: p53 (inhibits), p21 (activates), p16INK4a (activates), Cdc25A (inhibits)
- proliferation: level 1 if CDK2CycE = 1; otherwise 0
   inputs: CDK2CycE (activates)
- CHEK1: level 1 if ATM <= 1 and ATR = 2 or ATM = 2; otherwise 0
   inputs: ATM (activates), ATR (activates)
- CHEK2: level 1 if ATM = 2; otherwise 0
   inputs: ATM (activates)
- Mdm2: level 1 if p14ARF = 0 and p53 >= 1; otherwise 0
   inputs: p14ARF (inhibits), p53 (activates)
- p14ARF: level 1 if p38MAPK <= 2 and E2F = 1 or p38MAPK = 3; otherwise 0
   inputs: p38MAPK (activates), E2F (activates)
- p53: level 1 if CHEK1 = 0 and CHEK2 = 0 and Mdm2 = 1 and p38MAPK <= 2 and ATM = 0 and ATR >= 1 or CHEK1 = 0 and CHEK2 = 0 and Mdm2 = 1 and p38MAPK <= 2 and ATM >= 1 or CHEK1 = 0 and CHEK2 = 0 and Mdm2 = 1 and p38MAPK = 3 or CHEK1 = 0 and CHEK2 = 1 and Mdm2 = 1 or CHEK1 = 1 and Mdm2 = 1; level 2 if CHEK1 = 0 and CHEK2 = 0 and Mdm2 = 0 and p38MAPK <= 2 and ATM = 0 and ATR >= 1 or CHEK1 = 0 and CHEK2 = 0 and Mdm2 = 0 and p38MAPK <= 2 and ATM >= 1 or CHEK1 = 0 and CHEK2 = 0 and Mdm2 = 0 and p38MAPK = 3 or CHEK1 = 0 and CHEK2 = 1 and Mdm2 = 0 or CHEK1 = 1 and Mdm2 = 0; otherwise 0
   inputs: CHEK1 (activates), CHEK2 (activates), Mdm2 (inhibits), p38MAPK (activates), ATM (activates), ATR (activates)
- p21: level 1 if p53 >= 1; otherwise 0
   inputs: p53 (activates)
- RB1: level 1 if CDK46CycD = 0 and CDK2CycE = 0; otherwise 0
   inputs: CDK46CycD (inhibits), CDK2CycE (inhibits)
- p16INK4a: level 1 if p38MAPK >= 1 and p38MAPK <= 2; level 2 if p38MAPK = 3; otherwise 0
   inputs: p38MAPK (activates)
- p38MAPK: level 1 if ATM = 0 and ATR >= 1 or ATM = 1; level 2 if ATM = 2 and ATR <= 1; level 3 if ATM = 2 and ATR = 2; otherwise 0
   inputs: ATM (activates), ATR (activates)
- CDK46CycD: level 1 if p21 = 0 and p16INK4a = 0 and Cdc25A = 2; otherwise 0
   inputs: p21 (inhibits), p16INK4a (inhibits), Cdc25A (activates)
- Cdc25A: level 1 if CHEK1 = 0 and CHEK2 = 0 and p38MAPK >= 1 or CHEK1 = 0 and CHEK2 = 1 or CHEK1 = 1 and CHEK2 = 0 or CHEK1 = 1 and CHEK2 = 1 and p38MAPK = 0; level 2 if CHEK1 = 0 and CHEK2 = 0 and p38MAPK = 0; otherwise 0
   inputs: CHEK1 (inhibits), CHEK2 (inhibits), p38MAPK (inhibits)
- CDK2CycE: level 1 if p21 = 0 and Cdc25A = 2 and E2F = 1; otherwise 0
   inputs: p21 (inhibits), Cdc25A (activates), E2F (activates)
- E2F: level 1 if RB1 = 0; otherwise 0
   inputs: RB1 (inhibits)
- ATM: level 1 if DSB = 1; level 2 if DSB = 2; otherwise 0
   inputs: DSB (activates)
- ATR: level 1 if SSB = 1; level 2 if SSB = 2; otherwise 0
   inputs: SSB (activates)

This is source.multivalued (SBML model, repository sybila/biodivine-boolean-models).